Left side:
- (3-chloro-4-hydroxyphenyl)acetate: CHEBI:747279; formula C8H6ClO3, charge -1
- AH2 [hydrogen donor]: CHEBI:17499; formula H2R, charge 0; SMILES [H]*[H]
Right side:
- 4-hydroxyphenylacetate: CHEBI:48999; formula C8H7O3, charge -1; SMILES O=C([O-])Cc1ccc(O)cc1
- chloride: CHEBI:17996; formula Cl, charge -1; SMILES [Cl-]
- A [hydrogen acceptor]: CHEBI:13193; formula R, charge 0; SMILES *
- H(+) [hydron]: CHEBI:15378; formula H, charge 1; SMILES [H+]
Status: approved, chemically balanced.

Enzymes curated in Swiss-Prot (2 proteins, 2 organisms):
- Desulfitobacterium dehalogenans (strain ATCC 51507 / DSM 9161 / JW/IU-DC1): cprA, ortho-chlorophenol reductive dehalogenase (Q9XD04; physiological direction left-to-right; experimental; PMID:10400648)
- Desulfitobacterium hafniense (strain DSM 10664 / DCB-2): cprA, 3-chloro-4-hydroxyphenylacetate reductive dehalogenase (P81594; physiological direction left-to-right; experimental; PMID:9781670)

Literature: PMID:9781670, PMID:10400648

These participants make up RHEA:86715: (3-chloro-4-hydroxyphenyl)acetate + AH2 = 4-hydroxyphenylacetate + chloride + A + H(+)
Cross-references: MetaCyc RXN-10112
